Curated chemical-gene interactions, Comparative Toxicogenomics Database
Organism: Sus scrofa

Interactions in context:
- SLC22A5 protein results in increased uptake of the compound (PMID 16826461)

Compound: Acetylcarnitine (MeSH D000108)
